MNXR94812: 2 methylpropanal transport extracellular

Reaction: 2-methylpropanal (MNXM5189) [side 1] = 2-methylpropanal (MNXM5189) [side 2]
Mass and charge balanced. Transport between compartments.
Compounds:
- 2-methylpropanal (MNXM5189; chebi:48943), C4H8O, charge 0, SMILES CC(C)C=O

The same reaction in each source database:
- BiGG 2MPPALt (2 methylpropanal transport extracellular): 2 methylpropanal C4H8O [extracellular] = 2 methylpropanal C4H8O [cytosol]
- BiGG 2MPPALtm (2 methylpropanal transport mitochondrial): 2 methylpropanal C4H8O [mitochondrion] = 2 methylpropanal C4H8O [cytosol]
- BiGG EX_2mppal_e (2 methylpropanal exchange): 2 methylpropanal C4H8O [model boundary] = 2 methylpropanal C4H8O [extracellular]
- ModelSEED rxn13193 (2-methylpropanal transport (extracellular); 2-methylpropanal transport; 2MPPALt): 2-methylpropanal [inside] = 2-methylpropanal [outside]
- ModelSEED rxn13194 (2-methylpropanal transport (mitochondrial); 2-methylpropanal transport; 2MPPALtm): 2-methylpropanal [inside] = 2-methylpropanal [outside]
